1,2-propanediol degradation in Listeria monocytogenes serovar 1/2a (strain ATCC BAA-679 / EGD-e)

Class: Polyol metabolism

Member: Phosphate propanoyltransferase, gene pduL (lmo1182), UniProt Q8Y7T9, EC 2.3.1.222
  propanoyl-CoA + phosphate = propanoyl phosphate + CoA [RHEA:28046]
  Cofactors: Zn(2+)
  Location: Bacterial microcompartment
